Curated chemical-gene interactions, Comparative Toxicogenomics Database
Organism: Bos taurus

The compound results in decreased activity of protein:
- GCH1 (PMID 17872449)
- GSR (PMID 9175718)
- P4HB (PMID 16097806)

The compound results in increased activity of protein:
- CASP3 (PMID 17872449)

The compound results in increased degradation of protein:
- GCH1 (PMID 17872449)

The compound results in decreased phosphorylation of protein:
- NOS3 (PMID 17872449)

The compound affects the metabolism of protein:
- PAEP (PMID 17226935)

Interactions in context:
- sepiapterin inhibits the reaction [the compound results in increased activity of CASP3 protein] (PMID 17872449)
- [the compound results in decreased activity of GCH1 protein] which results in decreased chemical synthesis of sapropterin (PMID 17872449)
- Ascorbic Acid inhibits the reaction [[the compound results in decreased activity of GCH1 protein] which results in decreased chemical synthesis of sapropterin] (PMID 17872449)
- Ascorbic Acid inhibits the reaction [the compound results in increased degradation of GCH1 protein] (PMID 17872449)
- lactacystin inhibits the reaction [[the compound results in decreased activity of GCH1 protein] which results in decreased chemical synthesis of sapropterin] (PMID 17872449)
- lactacystin inhibits the reaction [the compound results in increased degradation of GCH1 protein] (PMID 17872449)
- [the compound results in decreased phosphorylation of NOS3 protein] which results in decreased chemical synthesis of Nitric Oxide (PMID 17872449)
- Glutathione inhibits the reaction [the compound affects the metabolism of P4HB protein] (PMID 16097806)

Compound: 4-hydroxy-2-nonenal (MeSH C027576)
